# FNDC1
Organism: Homo sapiens
Identifier: Q4ZHG4
Protein name: Fibronectin type III domain-containing protein 1

Regulation collected from pathway and interaction resources:
AR (Androgen receptor) regulates transcription of FNDC1 [HTRIdb; PMID 20610535]
FOXP3 (Forkhead box protein P3) regulates transcription of FNDC1 [HTRIdb; PMID 20554955]

Intercellular roles and location: ecm, secreted